MNXR198116: 7,8-dihydroneopterin glycolaldehyde-lyase [6-(hydroxymethyl)-7,8-dihydropterin-forming]

Reaction: 7,8-dihydroneopterin (MNXM1371237) = 6-hydroxymethyl-7,8-dihydropterin (MNXM728662) + glycolaldehyde (MNXM734590)
Mass and charge balanced.
EC numbers: 4.1.2.25 (dihydroneopterin aldolase)

The same reaction in each source database:
- KEGG R03504 (7,8-dihydroneopterin glycolaldehyde-lyase [6-(hydroxymethyl)-7,8-dihydropterin-forming]): 7,8-Dihydroneopterin <=> Glycolaldehyde + 6-(Hydroxymethyl)-7,8-dihydropterin
- MetaCyc H2NEOPTERINALDOL-RXN: D-erythro-7,8-dihydroneopterin => glycolaldehyde + 6-(hydroxymethyl)-7,8-dihydropterin
- Rhea 10540: 7,8-dihydroneopterin = 6-hydroxymethyl-7,8-dihydropterin + glycolaldehyde
- SABIO-RK 3293: 7,8-Dihydroneopterin = Glycolaldehyde + 2-Amino-4-hydroxy-6-hydroxymethyl-7,8-dihydropteridine
- VMH DHNPA: Dihydroneopterin => glycolaldehyde + 2-Amino-4-hydroxy-6-hydroxymethyl-7,8-dihydropteridine
- VMH DHNPA2: Dihydroneopterin => glycolaldehyde + 6-hydroxymethyl dihydropterin
